UraR - Ralstonia
Ralstonia, RegPrecise 3

Biological process: Pyrimidine utilization
Effector: Uracil
Regulator family: GntR/Others
Regulator type: Transcription factor
Genomes: Cupriavidus taiwanensis (9 genes); Ralstonia eutropha JMP134 (6 genes); Ralstonia metallidurans CH34 (6 genes); Ralstonia solanacearum GMI1000 (6 genes); Ralstonia eutropha H16 (10 genes); Ralstonia pickettii 12J (6 genes)
Most common sites: TTTGTTGACAAT, ATTGTCAACAAA, ATTGTCAACAAT, ATTGTTGACAAT, AATGTTGACAAT, TTTGTAGACAAT

Regulated gene orthologs, most conserved first:
- uraR (Predicted transcriptional regulator for pyrimidine utilization, GntR family): 6 of 6 genomes (RALTA_A0992, Reut_A2435, Rmet_0884, RS01487, H16_A1008, Rpic_2257)
- pbuT (Xanthine/uracil permease): 6 of 6 genomes (RALTA_A0991, Reut_A2436, Rmet_0883, RS01486, H16_A1007, Rpic_2258)
- COG0726 (putative polysaccharide deacetylase family protein): 6 of 6 genomes (RALTA_A0990, Reut_A2437, Rmet_0882, RS01484, H16_B2483, Rpic_2260)
- uraO (Urate oxidase (EC 1.7.3.3)): 6 of 6 genomes (RALTA_A0989, Reut_A2438, Rmet_0881, RS01483, H16_A1005, Rpic_2261)
- pucM (5-hydroxyisourate hydrolase (HIUHase)): 6 of 6 genomes (RALTA_A0993, Reut_A2434, Rmet_0885, RS01488, H16_A1009, Rpic_2256)
- atzB (Guanine deaminase (EC 3.5.4.3); Hydroxydechloroatrazine ethylaminohydrolase (EC 3.5.99.3)): 6 of 6 genomes (RALTA_A1283, Reut_A1294, Rmet_1186, RSc2119, H16_A1363, Rpic_2259)
- COG1953 (Putative cytosine/uracil/thiamine/allantoin permeases): 2 of 6 genomes (RALTA_B2201, H16_B2481)
- hyuE (Hydantoin racemase (EC 5.1.99.-)): 2 of 6 genomes (RALTA_B2202, H16_B2482)
- allC (Allantoicase (EC 3.5.3.4)): 1 of 6 genomes (H16_B2460)
